MNXR197447: reaction in the MetaNetX namespace

Reaction: (2Z)-2-hydroxypent-2-enedioyl-CoA + H(+) = 5-oxo-2-furoyl-CoA + H2O
Mass and charge balanced.

The same reaction in each source database:
- MetaCyc RXN-13096: 5-oxo-2-furoyl-CoA + H2O => (2Z)-2-hydroxypent-2-enedioyl-CoA + H+
